Reaction: NADP(+) + stearoyl-ACP = (2E)-Octadecenoyl-[acp] + NADPH
Not balanced or not checked.
Compounds:
- NADP(+) (MNXM5; chebi:58349), C21H25N7O17P3, charge -3, SMILES NC(=O)C1=CC=C[N+]([C@@H]2O[C@H](COP(=O)([O-])OP(=O)([O-])OC[C@H]3O[C@@H](N4C=NC5=C4N=CN=C5N)[C@H](OP(=O)([O-])[O-])[C@@H]3O)[C@@H](O)[C@H]2O)=C1
- stearoyl-ACP (MNXM7785; seedM:cpd16828)
- (2E)-Octadecenoyl-[acp] (MNXM728719; seedM:cpd14940)
- NADPH (MNXM738702; chebi:57783), C21H26N7O17P3, charge -4, SMILES NC(=O)C1=CN([C@@H]2O[C@H](COP(=O)([O-])OP(=O)([O-])OC[C@H]3O[C@@H](N4C=NC5=C4N=CN=C5N)[C@H](OP(=O)([O-])[O-])[C@@H]3O)[C@@H](O)[C@H]2O)C=CC1

The same reaction in each source database:
- ModelSEED: NADPH + (2E)-Octadecenoyl-[acp] = NADP + stearoyl-ACP

Names: Enoyl-[acyl-carrier protein] reductase [NADPH, B-specific], mitochondrial; ETR1_8; Enoyl-[acyl-carrier protein] reductase [NADPH, B-specific]

Source identifiers: ModelSEED rxn12922
MetaNetX MNXR137207
